MTA metabolism pathways for sulfur (methionine) salvage (, ) in R
In Vivo Studies in Rhodospirillum rubrum Indicate That Ribulose-1,5-bisphosphate Carboxylase/Oxygenase (Rubisco) Catalyzes Two Obligatorily Required and Physiologically Significant Reactions for Distinct Carbon and Sulfur Metabolic Pathways. Swati Dey, et al. J Biol Chem. 2015 Dec 25;290(52):30658-30668. PMC4692197, F1

MTA metabolism pathways for sulfur (methionine) salvage (, ) in R. rubrum (aerobic pathway in black, anaerobic in red) and B. subtilis (aerobic pathway in green, shared in black/green). Under anaerobic conditions, initially R. rubrum metabolizes MTA (4) to MTR-1P (6) using the bifunctional MTA phosphorylase (F), whereas B. subtilis employs two separate enzymes (D and E) with MTR (5) as an intermediate. Subsequently, after formation of MTRu-1P (7) by MTR-1P isomerase (G), the pathways diverge, wherein B. subtilis and R. rubrum RLP catalyze separate and distinct enolase (L) () and isomerase (H) () reactions, respectively. The R. rubrum RLP product, MTXu-5P (8a), is metabolized via a cupin-like MTXu-5P sulfhydrylase (I) into MT (9) and DXP, the latter of which proceeds to isoprenoid biosynthesis (). In R. rubrum, under anaerobic conditions, RubisCO (P) catalyzes an unknown but required reaction for MTA metabolism that subsequently leads to the production of S-methyl-cysteine (14) and S-methyl-mercaptolactate (15). Compounds and enzymes involved in the pathway are designated by numerals and letters, respectively.
